# ZBTB1 protein (gene ZBTB1, UniProt A7E356, BMDBP02342)

Organism: Bos taurus
Type: enzyme
General function: Involved in protein binding

## Associated metabolites
Zinc